A KEGG ortholog group

Reactions catalysed:
* ATP + UDP-2-acetamido-4-amino-2,4,6-trideoxy-D-galactose + 2-Oxoglutarate <=> ADP + Orthophosphate + UDP-yelosamine (R13401)

Pathways:
* O-Antigen nucleotide sugar biosynthesis (map00541)
* Metabolic pathways (map01100)
* Biosynthesis of nucleotide sugars (map01250)

Modules:
* UDP-yelosamine biosynthesis, UDP-GlcNAc => UDP-yelosamine (M01033)

Functional classification:
* Enzymes > 6. Ligases > 6.3  Forming carbon-nitrogen bonds > 6.3.2  Acid-D-amino-acid ligases (peptide synthases) > 6.3.2.65  UDP-2-acetamido-4-amino-2,4,6-trideoxy-alpha-D-galactose---2-oxoglutarate ligase

The ortholog described above: UDP-2-acetamido-4-amino-2,4,6-trideoxy-alpha-D-galactose:2-oxoglutarate ligase
KEGG ortholog K27969
Symbol: pyl
EC: 6.3.2.65

Cross-references:
* COG: COG0439

References:
* Hwang S et al. The biosynthesis of UDP-d-FucNAc-4N-(2)-oxoglutarate (UDP-Yelosamine) in Bacillus cereus ATCC 14579: Pat and Pyl, an aminotransferase and an ATP-dependent Grasp protein that ligates 2-oxoglutarate to UDP-4-amino-sugars. J Biol Chem 289:35620-32 (2014) doi:10.1074/jbc.M114.614917
